Lysosomal stress response (LSR): Physiological importance and pathological relevance
Lysosomal stress response (LSR): Physiological importance and pathological relevance. Koffi L. Lakpa, et al. J Neuroimmune Pharmacol. ;16(2):219-237. PMC8099033, F1

Involvement of mTOR-TFEB in mediating lysosomal stress responses (LSR). Under unstressed conditions, mammalian target of rapamycin complex 1 (mTORC1) is localized on lysosome membranes and phosphorylates transcription factor EB (TFEB), which is a master regulator of lysosome biogenesis. Phosphorylated TFEB is bound by 14-3-3 protein promoting the sequestration of TFEB in the cytoplasm. Under stressful conditions, which can be caused by any drug, pathogen, or material that enters the endolysosome system (termed LSR inducers), lysosomes undergo lysosomal stress responses (labeled 1–9). We posit that during LSR, stressed lysosomes can use various signals, one of which being mTOR-TFEB signaling pathway to promote lysosome biogenesis. When lysosomes are stressed, mTORC1 is released from lysosome membranes, calcium is released through calcium permeable channels (depicted by blue cylinder) into the cytosol where it activates the cytosolic phosphatase calcineurin. Activated calcineurin dephosphorylates TFEB allowing it to translocate into the nucleus where it binds at the coordinated lysosomal expression and regulation (CLEAR) element of lysosome biogenesis genes. Subsequently, there is an increase of lysosome-related genes that lead to the possible restoration of stressed lysosomes. Thus, LSR may use lysosome biogenesis as one of the pathways to restore lysosome function.
